Caption: Effects of burn injury and CLP on the gene expression pattern and metabolic fluxes in the rat liver. A and B: Comparison between the Burn-CLP versus Sham-Sham groups using the DNA microarray and metabolic flux data, respectively. C and D: Comparison between the Sham-CLP versus Sham-Sham groups using the DNA microarray and metabolic flux data, respectively. E and F: Comparison between the Burn-CLP versus Sham-CLP groups using the DNA microarray and metabolic flux data, respectively. In panels A, C, and E, arrows in red indicate increased gene expression, blue indicates decreased gene expression, and yellow indicates mixed results. (“Mixed results” means that several genes on the array correspond to that particular pathway and changed in opposite directions.) In panels B, D, and F, arrows in red indicate increased metabolic flux, and blue indicates decreased metabolic flux.
Paper: Contribution of Gene Expression to Metabolic Fluxes in Hypermetabolic Livers Induced Through Burn Injury and Cecal Ligation and Puncture in Rats. Scott Banta, et al. Biotechnol Bioeng. ;97(1):118-137. PMC3199956
Pathway figure: Contribution of Gene Expression to Metabolic Fluxes in Hypermetabolic Livers Induced Through Burn Injury and Cecal Ligation and Puncture in Rats
